A biochemical reaction

Equation:
Fe-coproporphyrin III + 2 Hydrogen peroxide <=> Heme + 2 CO2 + 4 H2O

Compounds:
* H2O (C00001, H2O)
* CO2 (C00011, CO2)
* Hydrogen peroxide (C00027, H2O2)
* Heme (C00032, C34H32FeN4O4)
* Fe-coproporphyrin III (C21284, C36H36FeN4O8)

Substrate-product pairs:
* Heme / Fe-coproporphyrin III (RC00884)

Pathways:
* Porphyrin metabolism (map00860)
* Metabolic pathways (map01100)
* Biosynthesis of secondary metabolites (map01110)
* Biosynthesis of cofactors (map01240)

Modules:
* Heme biosynthesis, archaea, siroheme => heme (M00847)
* Heme biosynthesis, bacteria, glutamyl-tRNA => coproporphyrin III => heme (M00926)

Name of this reaction: Fe-coproporphyrin III:hydrogen peroxide oxidoreductase (decarboxylating)
KEGG reaction R11522

Enzymes:
* hydrogen peroxide-dependent heme synthase (EC 1.3.98.5)

Orthologs:
* hydrogen peroxide-dependent heme synthase (hemQ, K00435)
* hydrogen peroxide-dependent heme synthase (chdC, hemQ, K25033)

Comment:
* two-step reaction (see R12454+R12455)

Cross-references:
* RHEA: 56519
